MNXR117922: putidaredoxin--NAD(+) reductase

Reaction: NADH (MNXM10) + 2 an oxidized putidaredoxin [iron-sulfur] cluster (MNXM12543) = 2 a reduced putidaredoxin [iron-sulfur] cluster (MNXM163571) + H(+) (MNXM1) + NAD(+) (MNXM8)
Mass and charge balanced.
Compounds:
- NADH (MNXM10; chebi:57945), C21H27N7O14P2, charge -2, SMILES NC(=O)C1=CN([C@@H]2O[C@H](COP(=O)([O-])OP(=O)([O-])OC[C@H]3O[C@@H](N4C=NC5=C4N=CN=C5N)[C@H](O)[C@@H]3O)[C@@H](O)[C@H]2O)C=CC1
- an oxidized putidaredoxin [iron-sulfur] cluster (MNXM12543; metacycM:Oxidized-Putidaredoxins), Fe2S2*8, charge 2, SMILES [*][*][Fe+3]1([*][*])[S-2][Fe+3]([*][*])([*][*])[S-2]1
- a reduced putidaredoxin [iron-sulfur] cluster (MNXM163571; metacycM:Reduced-Putidaredoxins), Fe2S2*8, charge 1, SMILES [*][*][Fe+2]1([*][*])[S-2][Fe+3]([*][*])([*][*])[S-2]1
- H(+) (MNXM1; mnx:PROTON), H, charge 1, SMILES [H+]
- NAD(+) (MNXM8; chebi:57540), C21H26N7O14P2, charge -1, SMILES NC(=O)C1=CC=C[N+]([C@@H]2O[C@H](COP(=O)([O-])OP(=O)([O-])OC[C@H]3O[C@@H](N4C=NC5=C4N=CN=C5N)[C@H](O)[C@@H]3O)[C@@H](O)[C@H]2O)=C1
EC numbers: 1.18.1.5 (putidaredoxin--NAD(+) reductase)

The same reaction in each source database:
- MetaCyc RXN-13138: 2 a reduced putidaredoxin [iron-sulfur] cluster + NAD+ + H+ <= 2 an oxidized putidaredoxin [iron-sulfur] cluster + NADH
- ModelSEED rxn47755: NAD + H+ + 2 Reduced-Putidaredoxins = NADH + 2 Oxidized-Putidaredoxins
